Reactions and enzymes of one metabolic pathway
- biotin-[biotin carboxyl-carrier protein] ligase (EC 6.3.4.15) [Homo sapiens HLCS; Mus musculus Hlcs; Saccharomyces cerevisiae S288C BPL1; Escherichia coli K-12 birA; Arabidopsis thaliana HCS1; Bacillus subtilis subsp. subtilis str. 168 birA]: ATP + biotin + [biotin carboxyl-carrier protein]-L-lysine = AMP + diphosphate + [biotin carboxyl-carrier protein]-N6-biotinyl-L-lysine
   note: natural substrates, protein
   ids: MetaCyc BIOTINLIG-RXN; BRENDA BR136
- biotin carboxylase (EC 6.3.4.14) [Saccharomyces cerevisiae S288C ACC1, HFA1; Escherichia coli K-12 accC; Arabidopsis thaliana ACC1, ACC2, CAC2; Bacillus subtilis subsp. subtilis str. 168 accC1, accC2]: [biotin carboxyl-carrier-protein dimer]-N6-biotinyl-L-lysine + hydrogencarbonate + ATP = phosphate + [carboxyl-carrier protein dimer]-N6-carboxybiotinyl-L-lysine + ADP + H+
   note: natural substrates, protein
   ids: MetaCyc BIOTIN-CARBOXYL-RXN
- acetyl-CoA carboxytransferase (EC 2.1.3.15) [Escherichia coli K-12 accA, accD; Arabidopsis thaliana CAC3, accD; Bacillus subtilis subsp. subtilis str. 168 accA, accD]: acetyl-CoA + [carboxyl-carrier protein dimer]-N6-carboxybiotinyl-L-lysine = malonyl-CoA + [biotin carboxyl-carrier-protein dimer]-N6-biotinyl-L-lysine
   note: natural substrates, protein
   ids: MetaCyc RXN0-5055
- no enzyme assigned: [biotin carboxyl-carrier protein]-N6-biotinyl-L-lysine = [biotin carboxyl-carrier-protein dimer]-N6-biotinyl-L-lysine
   note: natural substrates, protein
   ids: MetaCyc RXN-7101
Gene names in square brackets are Swiss-Prot proteins with that EC number.

Pathway: biotin-carboxyl carrier protein assembly (MetaCyc pathway; reactions matched in BKMS-react)